EIF2S3: pathway-derived functional interactions
Reactome functional interaction network. Organism: Homo sapiens.

- EIF2S3 is acted on by [activation, catalysis] EIF2AK1.
- EIF2S3 is acted on by [activation, shared input] EIF5.
- EIF2S3 is acted on by [activation] DELE1.
- EIF2S3 is acted on by [catalysis, same complex, shared input] EIF2B1, EIF2B2, EIF2B3, EIF2B4, EIF2B5, FAU, RPL13A, RPS10, RPS11, RPS12, RPS13, RPS14, RPS15, RPS15A, RPS16, RPS17, RPS18, RPS19, RPS2, RPS20, RPS21, RPS23, RPS24, RPS25, RPS26, RPS27, RPS27A, RPS28, RPS29, RPS3, RPS3A, RPS4X, RPS4Y1, RPS5, RPS6, RPS7, RPS8, RPS9, RPSA.
- EIF2S3 is acted on by [catalysis] EIF2AK2, EIF2AK3, EIF2AK4, GCN1, RPL10, RPL10A, RPL11, RPL12, RPL13, RPL14, RPL15, RPL17, RPL18, RPL18A, RPL19, RPL21, RPL22, RPL23, RPL23A, RPL24, RPL26, RPL27, RPL27A, RPL28, RPL29, RPL3, RPL30, RPL31, RPL32, RPL34, RPL35, RPL35A, RPL36, RPL36A, RPL37, RPL37A, RPL38, RPL39, RPL4, RPL41, RPL5, RPL6, RPL7, RPL7A, RPL8, RPL9, RPLP0, RPLP1, RPLP2, UBA52.
- EIF2S3 is functionally linked, without direction, to [same complex, shared input] ABCF1, EIF1AX, EIF2S1, EIF2S2, EIF3A, EIF3B, EIF3C, EIF3D, EIF3E, EIF3F, EIF3G, EIF3H, EIF3I, EIF3J, EIF3K, EIF3L, EIF3M, EIF4A1, EIF4A2, EIF4B, EIF4E, EIF4G1, EIF4H, PABPC1.